14-3-3 sequestering of ZNRF2 E3 ligase leading to ATP1A1 activity at plasma membrane (Human)
Organism: Homo sapiens
Type: Gene Ontology causal activity model

Activities in causal order:
1. protein serine kinase activity, enabled by PRKACA [direct assay: PMID 22797923]
   input: ZNRF2 [PMID 22797923]
   occurs in: cytoplasm [PMID 22797923]
   part of: intracellular potassium ion homeostasis [PMID 22797923]
   provides input for step 2 (YWHAE protein sequestering activity) [curator inference: PMID 22797923]

2. protein sequestering activity, enabled by YWHAE [direct assay: PMID 22797923]
   input: ZNRF2 [PMID 22797923]
   occurs in: cytoplasm [PMID 12917326]
   part of: intracellular potassium ion homeostasis [PMID 22797923]
   directly negatively regulates (-) step 3 (ZNRF2 ubiquitin protein ligase activity) [direct assay: PMID 22797923]

3. ubiquitin protein ligase activity, enabled by ZNRF2 [direct assay: PMID 22797923]
   input: ATP1A1 [PMID 22797923]
   occurs in: intracellular membrane-bounded organelle [PMID 22797923]
   part of: proteasome-mediated ubiquitin-dependent protein catabolic process [PMID 22797923]
   directly negatively regulates (-) step 4 (ATP1A1 ATP hydrolysis activity) [direct assay: PMID 22797923]

4. ATP hydrolysis activity, enabled by ATP1A1 [direct assay: PMID 10636900]
   occurs in: plasma membrane [PMID 7711835]
   part of: intracellular potassium ion homeostasis [PMID 10636900]

Gene products: ATP1A1, PRKACA, YWHAE, ZNRF2